IFNA8: pathway-derived functional interactions
Reactome functional interaction network. Organism: Homo sapiens.

IFNA8 acts on [activation, catalysis, inhibition, same complex, shared input] IFNAR2, JAK1, STAT2.
IFNA8 acts on [catalysis, inhibition, same complex, shared input] IFNAR1, TYK2.
IFNA8 acts on and is acted on by [catalysis, shared input] IFNA1, IFNA10, IFNA14, IFNA16, IFNA17, IFNA2, IFNA21, IFNA4, IFNA5, IFNA6, IFNA7, IFNB1.
IFNA8 acts on and is inhibited (-) by [catalysis, inhibition, same complex, shared input] STAT1.
IFNA8 is acted on by [catalysis] PTPN1.
IFNA8 is functionally linked, without direction, to [catalysis, inhibition] PTPN11, PTPN6.
IFNA8 is functionally linked, without direction, to [same complex, same reaction, shared input] SOCS1, SOCS3.
IFNA8 is functionally linked, without direction, to [same reaction] FOS, JUN, NFATC1, NFATC2, NFATC3.
IFNA8 is inhibited by (-) [inhibition] RPS27A, UBA52, UBB, UBC.